MNXR187286: reaction in the MetaNetX namespace

Reaction: dihydromonacolin L carboxylate + Reduced flavin + O2 = 3alpha-hydroxy-3,5-dihydromonacolin L carboxylate + Flavin + H2O
Not balanced or not checked.
Compounds:
- dihydromonacolin L carboxylate (MNXM145633; chebi:79031), C19H31O4, charge -1, SMILES C[C@@H]1CC[C@@H]2[C@@H](CC[C@@H](O)C[C@@H](O)CC(=O)[O-])[C@@H](C)C=C[C@H]2C1
- Reduced flavin (MNXM728242; seedM:cpd21035), C12H11N4O2*, charge 0, SMILES [*]N1C2=CC(C)=C(C)C=C2NC2C(=O)NC(=O)N=C21
- O2 (MNXM735438; chebi:15379), O2, charge 0, SMILES O=O
- 3alpha-hydroxy-3,5-dihydromonacolin L carboxylate (MNXM145700; chebi:79036), C19H31O5, charge -1, SMILES C[C@@H]1CC[C@H]2C(=C[C@@H](O)[C@H](C)[C@@H]2CC[C@@H](O)C[C@@H](O)CC(=O)[O-])C1
- Flavin (MNXM729101; seedM:cpd11630), C12H9N4O2*, charge 0, SMILES [*]N1C2=CC(C)=C(C)C=C2N=C2C(=O)NC(=O)N=C21
- H2O (WATER; mnx:WATER), H2O, charge 0, SMILES [H]O[H]

The same reaction in each source database:
- ModelSEED rxn47142: O2 + Reduced flavin + dihydromonacolin L acid = H2O + H+ + Flavin + 3alpha-hydroxy-3,5-dihydromonacolin L acid
